BioModels BIOMD0000001019: Barros2021 - CARTmath, Mathematical Model of CAR-T Immunotherapy in HDLM-2 cell line

Organism: Mus sp.
Publication: PMID 34208323
Annotated as: NCIT:C15262

A mathematical model (CART-math) studying the impact of CAR-T cells therapy on haematological cancer cell line which in this case is HDLM-2.

Compartments: compartment (size 1) NCIT:C94498

Species
- Cm: initial 0; BTO:0003435
- Ct: initial 0; NCIT:C177284
- T: initial 2e+06; NCIT:C9357

Reactions
1. R3_Cm activation into Ct: Cm => Ct
   modifier: T (raises the rate)
   rate = compartment * function_for_R3_R5(theta, T, Cm)
2. R6_Ct expansion: (nothing) => Ct
   modifier: Ct
   rate = compartment * function_for_indirect_stimulation(phi, Ct)
   NCIT:C157211
3. R4_Ct natural death: Ct => (nothing)
   rate = compartment * pi * Ct
   GO:0008219
4. R5_Ct inhibiton by Tumor: Ct => (nothing)
   modifier: T (raises the rate)
   rate = compartment * function_for_R3_R5(alpha, T, Ct)
5. R1_Cm formation: (nothing) => Cm
   modifier: Ct (raises the rate)
   rate = compartment * function_for_indirect_stimulation(epsilon, Ct)
6. R2_Cm death: Cm => (nothing)
   rate = compartment * mu * Cm
   GO:0008219
7. R7_Tumor proliferation: (nothing) => T
   rate = compartment * function_for_R7(rho, T, beta)
   NCIT:C36294
8. R8_Tumor death by Ct: T => (nothing)
   modifier: Ct (raises the rate)
   rate = compartment * function_for_R3_R5(gamma, Ct, T)
   GO:0008219

Functions
- function_for_indirect_stimulation(par, modifier) = par * modifier
- function_for_R7(par, T, b) = par * T * (1 - b * T)
- function_for_R3_R5(par, T, Cm) = par * T * Cm

Parameters
phi = 0.265 1/d; pi = 0.35 1/d; epsilon = 0.15 1/d; theta = 6e-06 cells/d; alpha = 4.5e-08 cells/d; mu = 0.005 1/d; rho = 0.0565003 1/d; beta = 1.40403e-12 1/cells; gamma = 3.71584e-06 cells/d

Events
- event1: when time >= 45, set Ct = 2000000
- event2: when time >= 250, set T = 1000000